serpinc1 (ZFIN:ZDB-GENE-030131-264)
Organism: Danio rerio
Type: Gene Ontology causal activity model

Annotated activities:
- serpinc1 acts causally upstream of or within cellular response to estrogen stimulus [direct assay: PMID 18618001]
- serpinc1 acts causally upstream of or within regulation of blood coagulation [mutant phenotype: PMID 24782510]